Pantothenic Acid (part 6 of 6)
Ovis aries, Comparative Toxicogenomics Database, MeSH D010205

- [[Biotin co-treated with Pantothenic Acid co-treated with INS protein co-treated with Dexamethasone co-treated with 1-Methyl-3-isobutylxanthine co-treated with Rosiglitazone] results in increased susceptibility to bisphenol A] which results in decreased expression of TJP2 mRNA (PMID 35504463)
- [[Biotin co-treated with Pantothenic Acid co-treated with INS protein co-treated with Dexamethasone co-treated with 1-Methyl-3-isobutylxanthine co-treated with Rosiglitazone] results in increased susceptibility to bisphenol A] which results in decreased expression of TLR1 mRNA (PMID 35504463)
- [[Biotin co-treated with Pantothenic Acid co-treated with INS protein co-treated with Dexamethasone co-treated with 1-Methyl-3-isobutylxanthine co-treated with Rosiglitazone] results in increased susceptibility to bisphenol A] which results in decreased expression of TM6SF1 mRNA (PMID 35504463)
- [[Biotin co-treated with Pantothenic Acid co-treated with INS protein co-treated with Dexamethasone co-treated with 1-Methyl-3-isobutylxanthine co-treated with Rosiglitazone] results in increased susceptibility to bisphenol A] which results in decreased expression of TMCC3 mRNA (PMID 35504463)
- [[Biotin co-treated with Pantothenic Acid co-treated with INS protein co-treated with Dexamethasone co-treated with 1-Methyl-3-isobutylxanthine co-treated with Rosiglitazone] results in increased susceptibility to bisphenol A] which results in decreased expression of TMEM108 mRNA (PMID 35504463)
- [[Biotin co-treated with Pantothenic Acid co-treated with INS protein co-treated with Dexamethasone co-treated with 1-Methyl-3-isobutylxanthine co-treated with Rosiglitazone] results in increased susceptibility to bisphenol A] which results in decreased expression of TMEM119 mRNA (PMID 35504463)
- [[Biotin co-treated with Pantothenic Acid co-treated with INS protein co-treated with Dexamethasone co-treated with 1-Methyl-3-isobutylxanthine co-treated with Rosiglitazone] results in increased susceptibility to bisphenol A] which results in decreased expression of TMEM47 mRNA (PMID 35504463)
- [[Biotin co-treated with Pantothenic Acid co-treated with INS protein co-treated with Dexamethasone co-treated with 1-Methyl-3-isobutylxanthine co-treated with Rosiglitazone] results in increased susceptibility to bisphenol A] which results in decreased expression of TMPRSS11D mRNA (PMID 35504463)
- [[Biotin co-treated with Pantothenic Acid co-treated with INS protein co-treated with Dexamethasone co-treated with 1-Methyl-3-isobutylxanthine co-treated with Rosiglitazone] results in increased susceptibility to bisphenol A] which results in decreased expression of TMTC1 mRNA (PMID 35504463)
- [[Biotin co-treated with Pantothenic Acid co-treated with INS protein co-treated with Dexamethasone co-treated with 1-Methyl-3-isobutylxanthine co-treated with Rosiglitazone] results in increased susceptibility to bisphenol A] which results in decreased expression of TMTC2 mRNA (PMID 35504463)
- [[Biotin co-treated with Pantothenic Acid co-treated with INS protein co-treated with Dexamethasone co-treated with 1-Methyl-3-isobutylxanthine co-treated with Rosiglitazone] results in increased susceptibility to bisphenol A] which results in decreased expression of TNC mRNA (PMID 35504463)
- [[Biotin co-treated with Pantothenic Acid co-treated with INS protein co-treated with Dexamethasone co-treated with 1-Methyl-3-isobutylxanthine co-treated with Rosiglitazone] results in increased susceptibility to bisphenol A] which results in decreased expression of TNFSF15 mRNA (PMID 35504463)
- [[Biotin co-treated with Pantothenic Acid co-treated with INS protein co-treated with Dexamethasone co-treated with 1-Methyl-3-isobutylxanthine co-treated with Rosiglitazone] results in increased susceptibility to bisphenol A] which results in decreased expression of TNIK mRNA (PMID 35504463)
- [[Biotin co-treated with Pantothenic Acid co-treated with INS protein co-treated with Dexamethasone co-treated with 1-Methyl-3-isobutylxanthine co-treated with Rosiglitazone] results in increased susceptibility to bisphenol A] which results in decreased expression of TNRC6B mRNA (PMID 35504463)
- [[Biotin co-treated with Pantothenic Acid co-treated with INS protein co-treated with Dexamethasone co-treated with 1-Methyl-3-isobutylxanthine co-treated with Rosiglitazone] results in increased susceptibility to bisphenol A] which results in decreased expression of TRAF5 mRNA (PMID 35504463)
- [[Biotin co-treated with Pantothenic Acid co-treated with INS protein co-treated with Dexamethasone co-treated with 1-Methyl-3-isobutylxanthine co-treated with Rosiglitazone] results in increased susceptibility to bisphenol A] which results in decreased expression of TRHDE mRNA (PMID 35504463)
- [[Biotin co-treated with Pantothenic Acid co-treated with INS protein co-treated with Dexamethasone co-treated with 1-Methyl-3-isobutylxanthine co-treated with Rosiglitazone] results in increased susceptibility to bisphenol A] which results in decreased expression of TRH mRNA (PMID 35504463)
- [[Biotin co-treated with Pantothenic Acid co-treated with INS protein co-treated with Dexamethasone co-treated with 1-Methyl-3-isobutylxanthine co-treated with Rosiglitazone] results in increased susceptibility to bisphenol A] which results in decreased expression of TRIOBP mRNA (PMID 35504463)
- [[Biotin co-treated with Pantothenic Acid co-treated with INS protein co-treated with Dexamethasone co-treated with 1-Methyl-3-isobutylxanthine co-treated with Rosiglitazone] results in increased susceptibility to bisphenol A] which results in decreased expression of TRPM3 mRNA (PMID 35504463)
- [[Biotin co-treated with Pantothenic Acid co-treated with INS protein co-treated with Dexamethasone co-treated with 1-Methyl-3-isobutylxanthine co-treated with Rosiglitazone] results in increased susceptibility to bisphenol A] which results in decreased expression of TRPS1 mRNA (PMID 35504463)
- [[Biotin co-treated with Pantothenic Acid co-treated with INS protein co-treated with Dexamethasone co-treated with 1-Methyl-3-isobutylxanthine co-treated with Rosiglitazone] results in increased susceptibility to bisphenol A] which results in decreased expression of TRPV4 mRNA (PMID 35504463)
- [[Biotin co-treated with Pantothenic Acid co-treated with INS protein co-treated with Dexamethasone co-treated with 1-Methyl-3-isobutylxanthine co-treated with Rosiglitazone] results in increased susceptibility to bisphenol A] which results in decreased expression of TSHZ2 mRNA (PMID 35504463)
- [[Biotin co-treated with Pantothenic Acid co-treated with INS protein co-treated with Dexamethasone co-treated with 1-Methyl-3-isobutylxanthine co-treated with Rosiglitazone] results in increased susceptibility to bisphenol A] which results in decreased expression of TSPAN15 mRNA (PMID 35504463)
- [[Biotin co-treated with Pantothenic Acid co-treated with INS protein co-treated with Dexamethasone co-treated with 1-Methyl-3-isobutylxanthine co-treated with Rosiglitazone] results in increased susceptibility to bisphenol A] which results in decreased expression of TTBK2 mRNA (PMID 35504463)
- [[Biotin co-treated with Pantothenic Acid co-treated with INS protein co-treated with Dexamethasone co-treated with 1-Methyl-3-isobutylxanthine co-treated with Rosiglitazone] results in increased susceptibility to bisphenol A] which results in decreased expression of TTC39B mRNA (PMID 35504463)
- [[Biotin co-treated with Pantothenic Acid co-treated with INS protein co-treated with Dexamethasone co-treated with 1-Methyl-3-isobutylxanthine co-treated with Rosiglitazone] results in increased susceptibility to bisphenol A] which results in decreased expression of TTLL7 mRNA (PMID 35504463)
- [[Biotin co-treated with Pantothenic Acid co-treated with INS protein co-treated with Dexamethasone co-treated with 1-Methyl-3-isobutylxanthine co-treated with Rosiglitazone] results in increased susceptibility to bisphenol A] which results in decreased expression of TUB mRNA (PMID 35504463)
- [[Biotin co-treated with Pantothenic Acid co-treated with INS protein co-treated with Dexamethasone co-treated with 1-Methyl-3-isobutylxanthine co-treated with Rosiglitazone] results in increased susceptibility to bisphenol A] which results in decreased expression of UBN2 mRNA (PMID 35504463)
- [[Biotin co-treated with Pantothenic Acid co-treated with INS protein co-treated with Dexamethasone co-treated with 1-Methyl-3-isobutylxanthine co-treated with Rosiglitazone] results in increased susceptibility to bisphenol A] which results in decreased expression of UBXN7 mRNA (PMID 35504463)
- [[Biotin co-treated with Pantothenic Acid co-treated with INS protein co-treated with Dexamethasone co-treated with 1-Methyl-3-isobutylxanthine co-treated with Rosiglitazone] results in increased susceptibility to bisphenol A] which results in decreased expression of UCP2 mRNA (PMID 35504463)
- [[Biotin co-treated with Pantothenic Acid co-treated with INS protein co-treated with Dexamethasone co-treated with 1-Methyl-3-isobutylxanthine co-treated with Rosiglitazone] results in increased susceptibility to bisphenol A] which results in decreased expression of UHMK1 mRNA (PMID 35504463)
- [[Biotin co-treated with Pantothenic Acid co-treated with INS protein co-treated with Dexamethasone co-treated with 1-Methyl-3-isobutylxanthine co-treated with Rosiglitazone] results in increased susceptibility to bisphenol A] which results in decreased expression of USF3 mRNA (PMID 35504463)
- [[Biotin co-treated with Pantothenic Acid co-treated with INS protein co-treated with Dexamethasone co-treated with 1-Methyl-3-isobutylxanthine co-treated with Rosiglitazone] results in increased susceptibility to bisphenol A] which results in decreased expression of USP37 mRNA (PMID 35504463)
- [[Biotin co-treated with Pantothenic Acid co-treated with INS protein co-treated with Dexamethasone co-treated with 1-Methyl-3-isobutylxanthine co-treated with Rosiglitazone] results in increased susceptibility to bisphenol A] which results in decreased expression of USP45 mRNA (PMID 35504463)
- [[Biotin co-treated with Pantothenic Acid co-treated with INS protein co-treated with Dexamethasone co-treated with 1-Methyl-3-isobutylxanthine co-treated with Rosiglitazone] results in increased susceptibility to bisphenol A] which results in decreased expression of UTRN mRNA (PMID 35504463)
- [[Biotin co-treated with Pantothenic Acid co-treated with INS protein co-treated with Dexamethasone co-treated with 1-Methyl-3-isobutylxanthine co-treated with Rosiglitazone] results in increased susceptibility to bisphenol A] which results in decreased expression of VAV3 mRNA (PMID 35504463)
- [[Biotin co-treated with Pantothenic Acid co-treated with INS protein co-treated with Dexamethasone co-treated with 1-Methyl-3-isobutylxanthine co-treated with Rosiglitazone] results in increased susceptibility to bisphenol A] which results in decreased expression of VEPH1 mRNA (PMID 35504463)
- [[Biotin co-treated with Pantothenic Acid co-treated with INS protein co-treated with Dexamethasone co-treated with 1-Methyl-3-isobutylxanthine co-treated with Rosiglitazone] results in increased susceptibility to bisphenol A] which results in decreased expression of VGLL4 mRNA (PMID 35504463)
- [[Biotin co-treated with Pantothenic Acid co-treated with INS protein co-treated with Dexamethasone co-treated with 1-Methyl-3-isobutylxanthine co-treated with Rosiglitazone] results in increased susceptibility to bisphenol A] which results in decreased expression of VLDLR mRNA (PMID 35504463)
- [[Biotin co-treated with Pantothenic Acid co-treated with INS protein co-treated with Dexamethasone co-treated with 1-Methyl-3-isobutylxanthine co-treated with Rosiglitazone] results in increased susceptibility to bisphenol A] which results in decreased expression of WDFY3 mRNA (PMID 35504463)
- [[Biotin co-treated with Pantothenic Acid co-treated with INS protein co-treated with Dexamethasone co-treated with 1-Methyl-3-isobutylxanthine co-treated with Rosiglitazone] results in increased susceptibility to bisphenol A] which results in decreased expression of WDR90 mRNA (PMID 35504463)
- [[Biotin co-treated with Pantothenic Acid co-treated with INS protein co-treated with Dexamethasone co-treated with 1-Methyl-3-isobutylxanthine co-treated with Rosiglitazone] results in increased susceptibility to bisphenol A] which results in decreased expression of WFS1 mRNA (PMID 35504463)
- [[Biotin co-treated with Pantothenic Acid co-treated with INS protein co-treated with Dexamethasone co-treated with 1-Methyl-3-isobutylxanthine co-treated with Rosiglitazone] results in increased susceptibility to bisphenol A] which results in decreased expression of WIPF2 mRNA (PMID 35504463)
- [[Biotin co-treated with Pantothenic Acid co-treated with INS protein co-treated with Dexamethasone co-treated with 1-Methyl-3-isobutylxanthine co-treated with Rosiglitazone] results in increased susceptibility to bisphenol A] which results in decreased expression of WSCD2 mRNA (PMID 35504463)
- [[Biotin co-treated with Pantothenic Acid co-treated with INS protein co-treated with Dexamethasone co-treated with 1-Methyl-3-isobutylxanthine co-treated with Rosiglitazone] results in increased susceptibility to bisphenol A] which results in decreased expression of WWC1 mRNA (PMID 35504463)
- [[Biotin co-treated with Pantothenic Acid co-treated with INS protein co-treated with Dexamethasone co-treated with 1-Methyl-3-isobutylxanthine co-treated with Rosiglitazone] results in increased susceptibility to bisphenol A] which results in decreased expression of WWC2 mRNA (PMID 35504463)
- [[Biotin co-treated with Pantothenic Acid co-treated with INS protein co-treated with Dexamethasone co-treated with 1-Methyl-3-isobutylxanthine co-treated with Rosiglitazone] results in increased susceptibility to bisphenol A] which results in decreased expression of XRN1 mRNA (PMID 35504463)
- [[Biotin co-treated with Pantothenic Acid co-treated with INS protein co-treated with Dexamethasone co-treated with 1-Methyl-3-isobutylxanthine co-treated with Rosiglitazone] results in increased susceptibility to bisphenol A] which results in decreased expression of YPEL2 mRNA (PMID 35504463)
- [[Biotin co-treated with Pantothenic Acid co-treated with INS protein co-treated with Dexamethasone co-treated with 1-Methyl-3-isobutylxanthine co-treated with Rosiglitazone] results in increased susceptibility to bisphenol A] which results in decreased expression of ZBED6 mRNA (PMID 35504463)
- [[Biotin co-treated with Pantothenic Acid co-treated with INS protein co-treated with Dexamethasone co-treated with 1-Methyl-3-isobutylxanthine co-treated with Rosiglitazone] results in increased susceptibility to bisphenol A] which results in decreased expression of ZBTB18 mRNA (PMID 35504463)
- [[Biotin co-treated with Pantothenic Acid co-treated with INS protein co-treated with Dexamethasone co-treated with 1-Methyl-3-isobutylxanthine co-treated with Rosiglitazone] results in increased susceptibility to bisphenol A] which results in decreased expression of ZBTB37 mRNA (PMID 35504463)
- [[Biotin co-treated with Pantothenic Acid co-treated with INS protein co-treated with Dexamethasone co-treated with 1-Methyl-3-isobutylxanthine co-treated with Rosiglitazone] results in increased susceptibility to bisphenol A] which results in decreased expression of ZBTB41 mRNA (PMID 35504463)
- [[Biotin co-treated with Pantothenic Acid co-treated with INS protein co-treated with Dexamethasone co-treated with 1-Methyl-3-isobutylxanthine co-treated with Rosiglitazone] results in increased susceptibility to bisphenol A] which results in decreased expression of ZBTB43 mRNA (PMID 35504463)
- [[Biotin co-treated with Pantothenic Acid co-treated with INS protein co-treated with Dexamethasone co-treated with 1-Methyl-3-isobutylxanthine co-treated with Rosiglitazone] results in increased susceptibility to bisphenol A] which results in decreased expression of ZDHHC23 mRNA (PMID 35504463)
- [[Biotin co-treated with Pantothenic Acid co-treated with INS protein co-treated with Dexamethasone co-treated with 1-Methyl-3-isobutylxanthine co-treated with Rosiglitazone] results in increased susceptibility to bisphenol A] which results in decreased expression of ZKSCAN1 mRNA (PMID 35504463)
- [[Biotin co-treated with Pantothenic Acid co-treated with INS protein co-treated with Dexamethasone co-treated with 1-Methyl-3-isobutylxanthine co-treated with Rosiglitazone] results in increased susceptibility to bisphenol A] which results in decreased expression of ZKSCAN8 mRNA (PMID 35504463)
- [[Biotin co-treated with Pantothenic Acid co-treated with INS protein co-treated with Dexamethasone co-treated with 1-Methyl-3-isobutylxanthine co-treated with Rosiglitazone] results in increased susceptibility to bisphenol A] which results in decreased expression of ZMYND10 mRNA (PMID 35504463)
- [[Biotin co-treated with Pantothenic Acid co-treated with INS protein co-treated with Dexamethasone co-treated with 1-Methyl-3-isobutylxanthine co-treated with Rosiglitazone] results in increased susceptibility to bisphenol A] which results in decreased expression of ZNF175 mRNA (PMID 35504463)
- [[Biotin co-treated with Pantothenic Acid co-treated with INS protein co-treated with Dexamethasone co-treated with 1-Methyl-3-isobutylxanthine co-treated with Rosiglitazone] results in increased susceptibility to bisphenol A] which results in decreased expression of ZNF395 mRNA (PMID 35504463)
- [[Biotin co-treated with Pantothenic Acid co-treated with INS protein co-treated with Dexamethasone co-treated with 1-Methyl-3-isobutylxanthine co-treated with Rosiglitazone] results in increased susceptibility to bisphenol A] which results in decreased expression of ZSCAN20 mRNA (PMID 35504463)
- [[Biotin co-treated with Pantothenic Acid co-treated with INS protein co-treated with Dexamethasone co-treated with 1-Methyl-3-isobutylxanthine co-treated with Rosiglitazone] results in increased susceptibility to bisphenol A] which results in increased expression of KCNMA1 mRNA (PMID 35504463)
- [[Biotin co-treated with Pantothenic Acid co-treated with INS protein co-treated with Dexamethasone co-treated with 1-Methyl-3-isobutylxanthine co-treated with Rosiglitazone] results in increased susceptibility to bisphenol A] which results in increased expression of KLB mRNA (PMID 35504463)
- [[Biotin co-treated with Pantothenic Acid co-treated with INS protein co-treated with Dexamethasone co-treated with 1-Methyl-3-isobutylxanthine co-treated with Rosiglitazone] results in increased susceptibility to bisphenol A] which results in increased expression of LPIN1 mRNA (PMID 35504463)
- [[Biotin co-treated with Pantothenic Acid co-treated with INS protein co-treated with Dexamethasone co-treated with 1-Methyl-3-isobutylxanthine co-treated with Rosiglitazone] results in increased susceptibility to bisphenol A] which results in increased expression of MST1R mRNA (PMID 35504463)
- [[Biotin co-treated with Pantothenic Acid co-treated with INS protein co-treated with Dexamethasone co-treated with 1-Methyl-3-isobutylxanthine co-treated with Rosiglitazone] results in increased susceptibility to bisphenol A] which results in increased expression of MTHFR mRNA (PMID 35504463)
- [[Biotin co-treated with Pantothenic Acid co-treated with INS protein co-treated with Dexamethasone co-treated with 1-Methyl-3-isobutylxanthine co-treated with Rosiglitazone] results in increased susceptibility to bisphenol A] which results in increased expression of PDE3B mRNA (PMID 35504463)
- [[Biotin co-treated with Pantothenic Acid co-treated with INS protein co-treated with Dexamethasone co-treated with 1-Methyl-3-isobutylxanthine co-treated with Rosiglitazone] results in increased susceptibility to bisphenol A] which results in increased expression of PDZD2 mRNA (PMID 35504463)
- [[Biotin co-treated with Pantothenic Acid co-treated with INS protein co-treated with Dexamethasone co-treated with 1-Methyl-3-isobutylxanthine co-treated with Rosiglitazone] results in increased susceptibility to bisphenol A] which results in increased expression of PPP1R1B mRNA (PMID 35504463)
- [[Biotin co-treated with Pantothenic Acid co-treated with INS protein co-treated with Dexamethasone co-treated with 1-Methyl-3-isobutylxanthine co-treated with Rosiglitazone] results in increased susceptibility to bisphenol A] which results in increased expression of PRG4 mRNA (PMID 35504463)
- [[Biotin co-treated with Pantothenic Acid co-treated with INS protein co-treated with Dexamethasone co-treated with 1-Methyl-3-isobutylxanthine co-treated with Rosiglitazone] results in increased susceptibility to bisphenol A] which results in increased expression of PTGFR mRNA (PMID 35504463)
- [[Biotin co-treated with Pantothenic Acid co-treated with INS protein co-treated with Dexamethasone co-treated with 1-Methyl-3-isobutylxanthine co-treated with Rosiglitazone] results in increased susceptibility to bisphenol A] which results in increased expression of RTL5 mRNA (PMID 35504463)
- [[Biotin co-treated with Pantothenic Acid co-treated with INS protein co-treated with Dexamethasone co-treated with 1-Methyl-3-isobutylxanthine co-treated with Rosiglitazone] results in increased susceptibility to bisphenol A] which results in increased expression of RXFP2 mRNA (PMID 35504463)
- [[Biotin co-treated with Pantothenic Acid co-treated with INS protein co-treated with Dexamethasone co-treated with 1-Methyl-3-isobutylxanthine co-treated with Rosiglitazone] results in increased susceptibility to bisphenol A] which results in increased expression of SCD mRNA (PMID 35504463)
- [[Biotin co-treated with Pantothenic Acid co-treated with INS protein co-treated with Dexamethasone co-treated with 1-Methyl-3-isobutylxanthine co-treated with Rosiglitazone] results in increased susceptibility to bisphenol A] which results in increased expression of SELENBP1 mRNA (PMID 35504463)
- [[Biotin co-treated with Pantothenic Acid co-treated with INS protein co-treated with Dexamethasone co-treated with 1-Methyl-3-isobutylxanthine co-treated with Rosiglitazone] results in increased susceptibility to bisphenol A] which results in increased expression of SFRP4 mRNA (PMID 35504463)
- [[Biotin co-treated with Pantothenic Acid co-treated with INS protein co-treated with Dexamethasone co-treated with 1-Methyl-3-isobutylxanthine co-treated with Rosiglitazone] results in increased susceptibility to bisphenol A] which results in increased expression of SLC2A4 mRNA (PMID 35504463)
- [[Biotin co-treated with Pantothenic Acid co-treated with INS protein co-treated with Dexamethasone co-treated with 1-Methyl-3-isobutylxanthine co-treated with Rosiglitazone] results in increased susceptibility to bisphenol A] which results in increased expression of SLC4A4 mRNA (PMID 35504463)
- [[Biotin co-treated with Pantothenic Acid co-treated with INS protein co-treated with Dexamethasone co-treated with 1-Methyl-3-isobutylxanthine co-treated with Rosiglitazone] results in increased susceptibility to bisphenol A] which results in increased expression of THRSP mRNA (PMID 35504463)
- [[Biotin co-treated with Pantothenic Acid co-treated with INS protein co-treated with Dexamethasone co-treated with 1-Methyl-3-isobutylxanthine co-treated with Rosiglitazone] results in increased susceptibility to bisphenol A] which results in increased expression of TPPP3 mRNA (PMID 35504463)
- [[Biotin co-treated with Pantothenic Acid co-treated with INS protein co-treated with Dexamethasone co-treated with 1-Methyl-3-isobutylxanthine co-treated with Rosiglitazone] results in increased susceptibility to bisphenol A] which results in increased expression of TTC36 mRNA (PMID 35504463)
- [[Biotin co-treated with Pantothenic Acid co-treated with INS protein co-treated with Dexamethasone co-treated with 1-Methyl-3-isobutylxanthine co-treated with Rosiglitazone] results in increased susceptibility to bisphenol A] which results in increased expression of TXLNB mRNA (PMID 35504463)

Effects on cell and tissue processes:
- [Biotin co-treated with Pantothenic Acid co-treated with INS protein co-treated with Dexamethasone co-treated with 1-Methyl-3-isobutylxanthine co-treated with Rosiglitazone] results in increased positive regulation of fat cell differentiation, in Fetus, Intra-Abdominal Fat, Adipocytes (PMID 35504463)
- [Biotin co-treated with Pantothenic Acid co-treated with INS protein co-treated with Dexamethasone co-treated with 1-Methyl-3-isobutylxanthine co-treated with Rosiglitazone] results in increased positive regulation of lipid storage, in Fetus, Intra-Abdominal Fat, Adipocytes (PMID 35504463)
- bisphenol A promotes the reaction [[Biotin co-treated with Pantothenic Acid co-treated with INS protein co-treated with Dexamethasone co-treated with 1-Methyl-3-isobutylxanthine co-treated with Rosiglitazone] results in increased positive regulation of lipid storage], in Fetus, Intra-Abdominal Fat, Adipocytes (PMID 35504463)
